Automatic matches of the figure's words to Homo sapiens gene names (unchecked): PTAFR, RUNX3, CASC15, IL21R, ADAP1, APC, IL23R, CD4

Caption: Overview of the pathophysiology and emerging therapeutic targets of IBD. IBD is characterized by genetically predisposed individuals exposed to environmental factors experiencing gut microbiota dysbiosis, leading to an increase in pathogenic organisms. This is accompanied by abnormal differentiation or exhaustion of intestinal stem cells, collectively impairing the intestinal mucosal barrier function. These changes trigger an imbalance between effector T cells and regulatory T cells. T cells differentiate into Th1 and Th17 cells via the JAK/STAT signaling pathway, releasing pro-inflammatory cytokines. These cells can also migrate into the vasculature and circulate to inflammatory sites through S1P receptor-mediated processes. Under physiological conditions, the vagus nerve mediates the cholinergic anti-inflammatory pathway to maintain intestinal immune homeostasis. However, IBD patients exhibit reduced vagal nerve activity, further exacerbating inflammation. Advances in understanding the pathogenesis of IBD have identified novel therapeutic targets. Recently, IL-23 inhibitors and JAK inhibitors have been approved for IBD treatment, offering new avenues for disease management. Furthermore, emerging therapeutic modalities such as FMT, probiotics, HSCT, MSCT, and VNS have shown promise in clinical and preclinical studies. APC: Antigen-presenting cell; CD: Crohn’s disease; FMT: Fecal microbiota transplantation; HSCT: Hematopoietic stem cell transplantation; IBD: Inflammatory bowel disease; IL: Interleukin; JAK: Janus kinase; MHC: Major histocompatibility complex; MSCT: Mesenchymal stem cell transplantation; S1P: Sphingosine-1-phosphate; STAT: Signal transducer and activator of transcription; Th: T-helper cell; UC: Ulcerative colitis; VNS: Vagus nerve stimulation. Created using Figdraw (www.figdraw.com)
Paper: Epidemiology, pathogenesis, diagnosis, and treatment of inflammatory bowel disease: Insights from the past two years. Jian Wan, et al. Chin Med J (Engl). 2025 Feb 25;138(7). PMC11970819, F1
Pathway figure: Pathophysiology and emerging therapeutic targets of IBD
